Pathway figure: ERS is closely linked to the pathological mechanisms of PD, with clinical, animal, and cellular studies highlighting its critical role
Paper: Parkinson’s Disease: The Neurodegenerative Enigma Under the “Undercurrent” of Endoplasmic Reticulum Stress. Xiangrui Kong, et al. Int J Mol Sci. 2025 Apr;26(7). PMC11989508, F2

Caption: ERS is closely linked to the pathological mechanisms of PD, with clinical, animal, and cellular studies highlighting its critical role. Clinical evidence reveals significant upregulation of ERS markers (e.g., GRP78, CHOP, p-eIF2α) in PD patients’ brain regions such as the SN and locus coeruleus, as well as in CSF, correlating positively with disease severity and suggesting ERS-driven neuronal apoptosis. In animal models, Drosophila expressing mutant α-syn and MPTP-induced mouse PD models exhibit ERS activation (e.g., increased BiP expression and XBP-1 splicing), while ERS suppression alleviates dopaminergic neuron damage and improves motor function. Cellular experiments further confirm that mutant α-syn overexpression or MPP+ treatment triggers ER unfolded protein accumulation and mitochondrial dysfunction, activating the UPR pathways (IRE1, PERK, ATF6). However, persistent stress ultimately leads to apoptosis, with ERS and mitochondrial damage (Ca2+ overload, ROS surge) forming a vicious cycle that synergistically exacerbates neuronal degeneration. These findings collectively underscore ERS as a multifaceted contributor to PD pathogenesis and a potential therapeutic target. (↑ represents increase; ↓ represents decrease)
